Automatic matches of the figure's words to Homo sapiens gene names (unchecked): PTEN, CTNNB1, APC
Automatic matches of the figure's words to Mus musculus gene names (unchecked): Pten, Ctnnb1, Apc

Caption: Working model portraying the effects of WNT/β-catenin signaling in PTENWT melanoma cells under nutrient starvation conditions. (a) In the absence of a WNT ligand that signals via the WNT/β-catenin pathway, β-catenin is targeted by a destruction complex (comprising CK1, SCF, GSK-3β, AXIN and APC) for proteasome-mediated degradation. Under nutrient starvation conditions (such as in large solid tumors), PTEN drives increased autophagy. PTEN blocks PI3K-mediated activation of AKT (PKB), where AKT negatively regulates autophagy in response to mitogens (in reality occurring through activation of mTOR; not shown). This triggers autophagy addiction in PTEN expressing tumors, which does not occur in PTENMut melanomas. (b) In response to a WNT/β-catenin signaling ligand, the seven-transmembrane domain FZD receptors (blue/brown color in schematic) and LRP5/6 receptor complex, results in activation of DVL, which in turn inactivates the destruction complex. Cytoplasmic β-catenin then accumulates and is eventually translocated to the nucleus, where it interacts with transcription factor/lymphoid enhancer-binding element transcription factors to activate/repress expression of WNT target genes including SQSTM1 (gene encoding p62), which is transcriptionally repressed in response to β-catenin signaling. p62 is an autophagy adaptor that facilitates the autophagic degradation of ubiquitinated protein aggregates. We propose that inhibition of autophagy by WNT/β-catenin signaling in autophagy addicted cancer cells, inhibits mitophagy leading to nonselective mitochondrial fusion. This results in a highly networked, yet dysfunction mitochondrial population with significantly reduced cellular metabolic capacity, which negatively affects tumor cell behavior such as motility and metastasis.
Paper: WNT/β-catenin signaling regulates mitochondrial activity to alter the oncogenic potential of melanoma in a PTEN-dependent manner. K Brown, et al. Oncogene. 2017 Jun 1;36(22):3119-3136. PMC5467017, F8
Pathway figure: Working model portraying the effects of WNT/Beta-catenin signaling in PTENWT melanoma cells under nutrient starvation conditions
